A human disease entry

Genes:
  (SMA1/2/3/4) SMN1 (survival of motor neuron 1, telomeric)
  (SMA3) SMN2 (survival of motor neuron 2, centromeric)
  (SMAX1) AR (androgen receptor)
  (SMAX2) UBA1 (ubiquitin like modifier activating enzyme 1)
  (SMAX3) ATP7A (ATPase copper transporting alpha)
  (SMAPAD) VAPB (VAMP associated protein B and C)
  (SMALED1) DYNC1H1 (dynein cytoplasmic 1 heavy chain 1)
  (SMALED2A/2B) BICD2 (BICD cargo adaptor 2)
  (SMAJI) GARS1 (glycyl-tRNA synthetase 1)
  (SMAPME) ASAH1 (N-acylsphingosine amidohydrolase 1)

Networks:
  Regulation of kinetochore-microtubule interactions (nt06515)
  Cytoskeleton in neurons (nt06541)
  Spliceosome (nt06547)

Drugs:
  Nusinersen sodium
  Onasemnogene abeparvovec (bi-allelic SMN1 mutations)
  Risdiplam

Name of this disease: Spinal muscular atrophy
KEGG disease H00455
Category: Neurodegenerative disease

Spinal muscular atrophy (SMA) is a neuromuscular disease characterized by degeneration of motor neurons, resulting in progressive muscle atrophy and paralysis. The most common form of SMA is caused by mutations of the SMN gene, that encodes the SMN protein, which regulates snRNP assembly. Four types of SMA are recognized depending on the age of onset and the severity of the disease: type I (Werdning-Hoffman), type II (intermediate), type III (Kugeleberg-Welander) and type IV (adult form). Other forms of spinal muscular atrophy are caused by mutation of other genes, some known and others not yet defined.

Subgroups:
  Werdning-Hoffman disease (SMA1)
  Spinal muscular atrophy type II (SMA2)
  Kugeleberg-Welander disease (SMA3)
  Spinal muscular atrophy type IV (SMA4)
  X-linked SMA (SMAX)
  SMA proximal adult autosomal dominant (SMAPAD)
  SMA, lower extremity-predominant, autosomal dominant (SMALED)
  Spinal muscular atrophy, infantile, James type (SMAJI)
  SMA with progressive myoclonic epilepsy (SMAPME)

Classification:
  Human diseases in ICD-11 classification > 08 Diseases of the nervous system > Motor neuron diseases or related disorders > 8B61  Spinal muscular atrophy
  Pathway-based classification of diseases > Replication, repair and transcription > nt06547  Spliceosome
  Pathway-based classification of diseases > Cellular process > nt06515  Regulation of kinetochore-microtubule interactions
  Pathway-based classification of diseases > Cellular process > nt06541  Cytoskeleton in neurons

Comment:
  It has been shown that the SMA phenotype is modified by the number of SMN2 genes and SMN2 sequence variations can also affect the disease severity.

Cross-references:
  ICD-11: 8B61
  MeSH: D009134 D014897
  OMIM: 253300 253550 253400 271150 301830 300489 182980 158600 615290 618291 619042 159950

References:
  Stavarachi M et al. Spinal muscular atrophy disease: a literature review for therapeutic strategies. J Med Life 3:3-9 (2010)
  Parsons DW et al. An 11 base pair duplication in exon 6 of the SMN gene produces a type I spinal muscular atrophy (SMA) phenotype: further evidence for SMN as the primary  SMA-determining gene. Hum Mol Genet 5:1727-32 (1996) PMID:8922999 [SMA1]
  Hahnen E et al. Missense mutations in exon 6 of the survival motor neuron gene in patients with spinal muscular atrophy (SMA). Hum Mol Genet 6:821-5 (1997) PMID:9158159 [SMA2 SMA3]
  Brahe C et al. Genetic homogeneity between childhood-onset and adult-onset autosomal recessive spinal muscular atrophy. Lancet 346:741-2 (1995) PMID:7658877 [SMA4]
  Prior TW et al. A positive modifier of spinal muscular atrophy in the SMN2 gene. Am J Hum Genet 85:408-13 (2009) PMID:19716110 [SMA3]
  La Spada AR et al. Androgen receptor gene mutations in X-linked spinal and bulbar muscular atrophy. Nature 352:77-9 (1991) PMID:2062380 [SMAX1]
  Ramser J et al. Rare missense and synonymous variants in UBE1 are associated with X-linked infantile spinal muscular atrophy. Am J Hum Genet 82:188-93 (2008) PMID:18179898 [SMAX2]
  Kennerson ML et al. Missense mutations in the copper transporter gene ATP7A cause X-linked distal hereditary motor neuropathy. Am J Hum Genet 86:343-52 (2010) PMID:20170900 [SMAX3]
  Nishimura AL et al. A mutation in the vesicle-trafficking protein VAPB causes late-onset spinal muscular atrophy and amyotrophic lateral sclerosis. Am J Hum Genet 75:822-31 (2004) PMID:15372378 [SMAPAD]
  Harms MB et al. Mutations in the tail domain of DYNC1H1 cause dominant spinal muscular atrophy. Neurology 78:1714-20 (2012) PMID:22459677 [SMALED1]
  Neveling K et al. Mutations in BICD2, which encodes a golgin and important motor adaptor, cause congenital autosomal-dominant spinal muscular atrophy. Am J Hum Genet 92:946-54 (2013) PMID:23664116 [SMALED2A]
  Ravenscroft G et al. Recurrent de novo BICD2 mutation associated with arthrogryposis multiplex congenita and bilateral perisylvian polymicrogyria. Neuromuscul Disord 26:744-748 (2016) PMID:27751653 [SMALED2B]
  Markovitz R et al. GARS-related disease in infantile spinal muscular atrophy: Implications for diagnosis and treatment. Am J Med Genet A 182:1167-1176 (2020) PMID:32181591 [SMAJI]
  Dyment DA et al. Evidence for clinical, genetic and biochemical variability in spinal muscular atrophy with progressive myoclonic epilepsy. Clin Genet 86:558-63 (2014) PMID:24164096 [SMAPME]
